Organism: Mammalia
Source: CORUM
Purification: fluorescence technologies
Reference: PMID 20962273

Subunits (2):
- Kcne1: Potassium voltage-gated channel subfamily E member 1
- KCNQ1: Potassium voltage-gated channel subfamily KQT member 1

Complex: KCNQ1-Kcne1 complex
Synonyms: Kv1.7-Kcne1 complex
